Pathway: UMP biosynthesis via de novo pathway
Organism: Enterococcus faecalis (strain ATCC 700802 / V583)

Class: Pyrimidine metabolism

Member: Probable dihydroorotate dehydrogenase A (fumarate), gene pyrDA (EF_0285), UniProt P59626, EC 1.3.98.1
  (S)-dihydroorotate + fumarate = orotate + succinate [RHEA:30059]
  Cofactors: FMN
  Location: Cytoplasm

Sub-pathway: (S)-dihydroorotate from bicarbonate
Step 1 of 3: Carbamoyl phosphate synthase large chain, gene carB (EF_1716), UniProt Q834E2, EC 6.3.4.16, 6.3.5.5
  hydrogencarbonate + L-glutamine + 2 ATP + H2O = carbamoyl phosphate + L-glutamate + 2 ADP + phosphate + 2 H(+) [RHEA:18633]
  hydrogencarbonate + NH4(+) + 2 ATP = carbamoyl phosphate + 2 ADP + phosphate + 2 H(+) [RHEA:18029]
  Cofactors: Mg(2+), Mn(2+)
  Evidence for the pathway: by sequence model
Step 2 of 3: Aspartate carbamoyltransferase catalytic subunit, gene pyrB (EF_1719), UniProt Q9L4T8, EC 2.1.3.2
  carbamoyl phosphate + L-aspartate = N-carbamoyl-L-aspartate + phosphate + H(+) [RHEA:20013]
  Evidence for the pathway: by sequence model
Step 3 of 3: Dihydroorotase, gene pyrC (EF_1718), UniProt Q834E0, EC 3.5.2.3
  (S)-dihydroorotate + H2O = N-carbamoyl-L-aspartate + H(+) [RHEA:24296]
  Cofactors: Zn(2+)
  Evidence for the pathway: by sequence model

Sub-pathway: orotate from (S)-dihydroorotate (NAD(+) route)
Step 1 of 1: Dihydroorotate dehydrogenase B (NAD(+)), catalytic subunit, gene pyrDB (EF_1714), UniProt P0DH74, EC 1.3.1.14
  (S)-dihydroorotate + NAD(+) = orotate + NADH + H(+) [RHEA:13513] PMID:10529184
  Cofactors: FMN
  Location: Cytoplasm
  Function: Catalyzes the conversion of dihydroorotate to orotate with NAD(+) as electron acceptor.
Step 1 of 1: Dihydroorotate dehydrogenase B (NAD(+)), electron transfer subunit, gene pyrK (EF_1715), UniProt P0DH76
  Cofactors: [2Fe-2S] cluster, FAD
  Function: Responsible for channeling the electrons from the oxidation of dihydroorotate from the FMN redox center in the PyrD type B subunit to the ultimate electron acceptor NAD(+).

Sub-pathway: UMP from orotate
Step 1 of 2: Orotate phosphoribosyltransferase, gene pyrE (EF_1712), UniProt P0DH75, EC 2.4.2.10
  orotidine 5'-phosphate + diphosphate = orotate + 5-phospho-alpha-D-ribose 1-diphosphate [RHEA:10380]
  Cofactors: Mg(2+)
  Evidence for the pathway: by sequence model
Step 2 of 2: Orotidine 5'-phosphate decarboxylase, gene pyrF (EF_1713), UniProt Q834E3, EC 4.1.1.23
  orotidine 5'-phosphate + H(+) = UMP + CO2 [RHEA:11596]
  Evidence for the pathway: by sequence model
